Curated chemical-gene interactions, Comparative Toxicogenomics Database (part 2 of 2)
Organism: Homo sapiens

- Silybin inhibits the reaction [the compound results in decreased expression of PRKN protein] (PMID 35595033)
- Hesperidin inhibits the reaction [the compound results in increased expression of PTGS2 mRNA] (PMID 19110045)
- Sirolimus inhibits the reaction [the compound results in increased activity of RPS6KB1 protein] (PMID 16962100)
- the compound inhibits the reaction [SLC16A1 protein results in increased uptake of Butyrates] (PMID 19023563)
- SMOX results in increased susceptibility to the compound (PMID 23707493)
- [SMOX results in increased susceptibility to the compound] which results in increased abundance of Acrolein (PMID 23707493)
- Silybin inhibits the reaction [the compound results in increased expression of TFRC protein] (PMID 35595033)

Effects on cell and tissue processes:
- [[Maneb co-treated with mancozeb co-treated with iprodione co-treated with enilconazole co-treated with Chlorpyrifos co-treated with Diazinon co-treated with Dimethoate] affects acetaldehyde metabolic process] which results in increased abundance of the compound, in Bone Marrow, Mesenchymal Stem Cells, Cells, Cultured (PMID 34830855)
- the compound results in decreased aldehyde dehydrogenase [NAD(P)+] activity, in Hep G2 Cells (PMID 35158046)
- the compound results in decreased aldehyde dehydrogenase [NAD(P)+] activity, in Liver, Cell Line, Tumor (PMID 35158046)
- Silybin inhibits the reaction [the compound results in decreased aldehyde dehydrogenase [NAD(P)+] activity], in Hep G2 Cells (PMID 35158046)
- Silybin inhibits the reaction [the compound results in decreased aldehyde dehydrogenase [NAD(P)+] activity], in Liver, Cell Line, Tumor (PMID 35158046)
- the compound results in increased apoptotic process, in Hep G2 Cells (PMID 35158046)
- the compound results in increased apoptotic process, in Liver, Cell Line, Tumor (PMID 35158046)
- DNM1L protein affects the reaction [the compound results in increased apoptotic process], in Hep G2 Cells (PMID 35158046)
- DNM1L protein affects the reaction [the compound results in increased apoptotic process], in Liver, Cell Line, Tumor (PMID 35158046)
- Silybin inhibits the reaction [the compound results in increased apoptotic process], in Hep G2 Cells (PMID 35158046)
- Silybin inhibits the reaction [the compound results in increased apoptotic process], in Liver, Cell Line, Tumor (PMID 35158046)
- Silybin inhibits the reaction [Staurosporine promotes the reaction [the compound results in increased apoptotic process]], in Hep G2 Cells (PMID 35158046)
- Silybin inhibits the reaction [Staurosporine promotes the reaction [the compound results in increased apoptotic process]], in Liver, Cell Line, Tumor (PMID 35158046)
- Staurosporine promotes the reaction [the compound results in increased apoptotic process], in Hep G2 Cells (PMID 35158046)
- Staurosporine promotes the reaction [the compound results in increased apoptotic process], in Liver, Cell Line, Tumor (PMID 35158046)
- the compound affects ATP metabolic process, in Hep G2 Cells (PMID 35158046)
- the compound affects ATP metabolic process, in Liver, Cell Line, Tumor (PMID 35158046)
- [the compound affects ATP metabolic process] which results in decreased abundance of Adenosine Triphosphate, in Hep G2 Cells (PMID 35158046)
- [the compound affects ATP metabolic process] which results in decreased abundance of Adenosine Triphosphate, in Liver, Cell Line, Tumor (PMID 35158046)
- Silybin inhibits the reaction [[the compound affects ATP metabolic process] which results in decreased abundance of Adenosine Triphosphate], in Hep G2 Cells (PMID 35158046)
- Silybin inhibits the reaction [[the compound affects ATP metabolic process] which results in decreased abundance of Adenosine Triphosphate], in Liver, Cell Line, Tumor (PMID 35158046)
- 3-(2,4-dichloro-5-methoxyphenyl)-2-sulfanyl-4(3H)-quinazolinone inhibits the reaction [the compound results in decreased cellular metabolic process], in Hep G2 Cells (PMID 35158046)
- 3-(2,4-dichloro-5-methoxyphenyl)-2-sulfanyl-4(3H)-quinazolinone inhibits the reaction [the compound results in decreased cellular metabolic process], in Liver, Cell Line, Tumor (PMID 35158046)
- the compound results in decreased cellular metabolic process, in Hep G2 Cells (PMID 35158046)
- the compound results in decreased cellular metabolic process, in Liver, Cell Line, Tumor (PMID 35158046)
- DNM1L protein affects the reaction [the compound results in decreased cellular metabolic process], in Hep G2 Cells (PMID 35158046)
- DNM1L protein affects the reaction [the compound results in decreased cellular metabolic process], in Liver, Cell Line, Tumor (PMID 35158046)
- Silybin affects the reaction [DNM1L protein affects the reaction [the compound results in decreased cellular metabolic process]], in Hep G2 Cells (PMID 35158046)
- Silybin affects the reaction [DNM1L protein affects the reaction [the compound results in decreased cellular metabolic process]], in Liver, Cell Line, Tumor (PMID 35158046)
- Silybin inhibits the reaction [the compound results in decreased cellular metabolic process], in Hep G2 Cells (PMID 35158046)
- Silybin inhibits the reaction [the compound results in decreased cellular metabolic process], in Liver, Cell Line, Tumor (PMID 35158046)
- Staurosporine promotes the reaction [the compound results in decreased cellular metabolic process], in Hep G2 Cells (PMID 35158046)
- Staurosporine promotes the reaction [the compound results in decreased cellular metabolic process], in Liver, Cell Line, Tumor (PMID 35158046)
- the compound results in increased glutathione metabolic process, in Hep G2 Cells (PMID 35595033)
- the compound results in increased glutathione metabolic process, in Hepatocytes, Cell Line (PMID 35595033)
- [the compound results in increased glutathione metabolic process] which results in decreased abundance of Glutathione, in Hep G2 Cells (PMID 35595033)
- [the compound results in increased glutathione metabolic process] which results in decreased abundance of Glutathione, in Hepatocytes, Cell Line (PMID 35595033)
- Silybin inhibits the reaction [the compound results in increased glutathione metabolic process], in Hep G2 Cells (PMID 35595033)
- Silybin inhibits the reaction [the compound results in increased glutathione metabolic process], in Hepatocytes, Cell Line (PMID 35595033)
- Silybin inhibits the reaction [[the compound results in increased glutathione metabolic process] which results in decreased abundance of Glutathione], in Hep G2 Cells (PMID 35595033)
- Silybin inhibits the reaction [[the compound results in increased glutathione metabolic process] which results in decreased abundance of Glutathione], in Hepatocytes, Cell Line (PMID 35595033)
- the compound results in decreased iron ion homeostasis, in Hep G2 Cells (PMID 35595033)
- the compound results in decreased iron ion homeostasis, in Hepatocytes, Cell Line (PMID 35595033)
- [the compound results in decreased iron ion homeostasis] which results in increased abundance of Iron, in Hep G2 Cells (PMID 35595033)
- [the compound results in decreased iron ion homeostasis] which results in increased abundance of Iron, in Hepatocytes, Cell Line (PMID 35595033)
- Silybin inhibits the reaction [the compound results in decreased iron ion homeostasis], in Hep G2 Cells (PMID 35595033)
- Silybin inhibits the reaction [the compound results in decreased iron ion homeostasis], in Hepatocytes, Cell Line (PMID 35595033)
- Silybin inhibits the reaction [[the compound results in decreased iron ion homeostasis] which results in increased abundance of Iron], in Hep G2 Cells (PMID 35595033)
- Silybin inhibits the reaction [[the compound results in decreased iron ion homeostasis] which results in increased abundance of Iron], in Hepatocytes, Cell Line (PMID 35595033)
- the compound results in increased L-aspartate:2-oxoglutarate aminotransferase activity, in Hep G2 Cells, Extracellular Fluid (PMID 35158046)
- the compound results in increased L-aspartate:2-oxoglutarate aminotransferase activity, in Liver, Cell Line, Tumor, Extracellular Fluid (PMID 35158046)
- Silybin inhibits the reaction [the compound results in increased L-aspartate:2-oxoglutarate aminotransferase activity], in Hep G2 Cells, Extracellular Fluid (PMID 35158046)
- Silybin inhibits the reaction [the compound results in increased L-aspartate:2-oxoglutarate aminotransferase activity], in Liver, Cell Line, Tumor, Extracellular Fluid (PMID 35158046)
- the compound affects lipid catabolic process, in Hep G2 Cells (PMID 35158046)
- the compound affects lipid catabolic process, in Liver, Cell Line, Tumor (PMID 35158046)
- [the compound affects lipid catabolic process] which results in increased abundance of Malondialdehyde, in Hep G2 Cells (PMID 35158046)
- [the compound affects lipid catabolic process] which results in increased abundance of Malondialdehyde, in Liver, Cell Line, Tumor (PMID 35158046)
- Silybin inhibits the reaction [[the compound affects lipid catabolic process] which results in increased abundance of Malondialdehyde], in Hep G2 Cells (PMID 35158046)
- Silybin inhibits the reaction [[the compound affects lipid catabolic process] which results in increased abundance of Malondialdehyde], in Liver, Cell Line, Tumor (PMID 35158046)
- the compound results in increased lipid oxidation, in Hep G2 Cells (PMID 35595033)
- the compound results in increased lipid oxidation, in Hepatocytes, Cell Line (PMID 35595033)
- [the compound results in increased lipid oxidation] which results in increased abundance of Malondialdehyde, in Hep G2 Cells (PMID 35595033)
- [the compound results in increased lipid oxidation] which results in increased abundance of Malondialdehyde, in Hepatocytes, Cell Line (PMID 35595033)
- Silybin inhibits the reaction [the compound results in increased lipid oxidation], in Hep G2 Cells (PMID 35595033)
- Silybin inhibits the reaction [the compound results in increased lipid oxidation], in Hepatocytes, Cell Line (PMID 35595033)
- Silybin inhibits the reaction [[the compound results in increased lipid oxidation] which results in increased abundance of Malondialdehyde], in Hep G2 Cells (PMID 35595033)
- Silybin inhibits the reaction [[the compound results in increased lipid oxidation] which results in increased abundance of Malondialdehyde], in Hepatocytes, Cell Line (PMID 35595033)
- the compound results in increased micronucleus organization, in B-Lymphocytes, Cell Line, Transformed (PMID 29110037)
- the compound affects mitochondrial calcium ion homeostasis, in Hep G2 Cells, Mitochondria (PMID 35158046)
- the compound affects mitochondrial calcium ion homeostasis, in Liver, Cell Line, Tumor (PMID 35158046)
- [the compound affects mitochondrial calcium ion homeostasis] which results in increased abundance of Calcium, in Hep G2 Cells, Mitochondria (PMID 35158046)
- [the compound affects mitochondrial calcium ion homeostasis] which results in increased abundance of Calcium, in Liver, Cell Line, Tumor (PMID 35158046)
- Silybin inhibits the reaction [[the compound affects mitochondrial calcium ion homeostasis] which results in increased abundance of Calcium], in Hep G2 Cells, Mitochondria (PMID 35158046)
- Silybin inhibits the reaction [[the compound affects mitochondrial calcium ion homeostasis] which results in increased abundance of Calcium], in Liver, Cell Line, Tumor (PMID 35158046)
- the compound affects mitochondrial fission, in Hep G2 Cells, Mitochondria (PMID 35158046)
- the compound affects mitochondrial fission, in Liver, Cell Line, Tumor, Mitochondria (PMID 35158046)
- Silybin inhibits the reaction [the compound affects mitochondrial fission], in Hep G2 Cells, Mitochondria (PMID 35158046)
- Silybin inhibits the reaction [the compound affects mitochondrial fission], in Liver, Cell Line, Tumor, Mitochondria (PMID 35158046)
- the compound results in increased mitochondrion, in Hep G2 Cells, Mitochondria (PMID 35158046)
- the compound results in increased mitochondrion, in Liver, Cell Line, Tumor, Mitochondria (PMID 35158046)
- Silybin inhibits the reaction [the compound results in increased mitochondrion], in Hep G2 Cells, Mitochondria (PMID 35158046)
- Silybin inhibits the reaction [the compound results in increased mitochondrion], in Liver, Cell Line, Tumor, Mitochondria (PMID 35158046)
- 3-methyladenine inhibits the reaction [the compound results in increased negative regulation of cell population proliferation], in Hep G2 Cells (PMID 35595033)
- the compound results in increased negative regulation of cell population proliferation, in Hep G2 Cells (PMID 35595033)
- the compound results in increased negative regulation of cell population proliferation, in Hepatocytes, Cell Line (PMID 35595033)
- benzyloxycarbonyl-valyl-alanyl-aspartic acid inhibits the reaction [the compound results in increased negative regulation of cell population proliferation], in Hep G2 Cells (PMID 35595033)
- benzyloxycarbonyl-valyl-alanyl-aspartic acid inhibits the reaction [the compound results in increased negative regulation of cell population proliferation], in Hepatocytes, Cell Line (PMID 35595033)
- ferrostatin-1 inhibits the reaction [the compound results in increased negative regulation of cell population proliferation], in Hep G2 Cells (PMID 35595033)
- ferrostatin-1 inhibits the reaction [the compound results in increased negative regulation of cell population proliferation], in Hepatocytes, Cell Line (PMID 35595033)
- necrostatin-1 inhibits the reaction [the compound results in increased negative regulation of cell population proliferation], in Hep G2 Cells (PMID 35595033)
- necrostatin-1 inhibits the reaction [the compound results in increased negative regulation of cell population proliferation], in Hepatocytes, Cell Line (PMID 35595033)
- the compound results in increased negative regulation of mitophagy, in Hep G2 Cells (PMID 35595033)
- the compound results in increased negative regulation of mitophagy, in Hepatocytes, Cell Line (PMID 35595033)
- Silybin inhibits the reaction [the compound results in increased negative regulation of mitophagy], in Hep G2 Cells (PMID 35595033)
- Silybin inhibits the reaction [the compound results in increased negative regulation of mitophagy], in Hepatocytes, Cell Line (PMID 35595033)
- the compound results in increased negative regulation of mitotic cell cycle, in B-Lymphocytes, Cell Line, Transformed (PMID 29110037)
- the compound results in increased positive regulation of autophagosome assembly, in Hep G2 Cells (PMID 35595033)
- the compound results in increased positive regulation of autophagosome assembly, in Hepatocytes, Cell Line (PMID 35595033)
- ferrostatin-1 inhibits the reaction [the compound results in increased positive regulation of autophagosome assembly], in Hep G2 Cells (PMID 35595033)
- the compound results in increased positive regulation of ferroptosis, in Hep G2 Cells (PMID 35595033)
- the compound results in increased positive regulation of ferroptosis, in Hepatocytes, Cell Line (PMID 35595033)
- Silybin inhibits the reaction [the compound results in increased positive regulation of ferroptosis], in Hep G2 Cells (PMID 35595033)
- Silybin inhibits the reaction [the compound results in increased positive regulation of ferroptosis], in Hepatocytes, Cell Line (PMID 35595033)
- 3-methyladenine inhibits the reaction [the compound results in increased positive regulation of protein localization to lysosome], in Hep G2 Cells (PMID 35595033)
- 3-methyladenine inhibits the reaction [[the compound results in increased positive regulation of protein localization to lysosome] which affects the localization of FTH1 protein], in Hep G2 Cells (PMID 35595033)
- the compound results in increased positive regulation of protein localization to lysosome, in Hep G2 Cells (PMID 35595033)
- the compound results in increased positive regulation of protein localization to lysosome, in Hepatocytes, Cell Line (PMID 35595033)
- [the compound results in increased positive regulation of protein localization to lysosome] which affects the localization of FTH1 protein, in Hep G2 Cells (PMID 35595033)
- [the compound results in increased positive regulation of protein localization to lysosome] which affects the localization of FTH1 protein, in Hepatocytes, Cell Line (PMID 35595033)
- Chloroquine inhibits the reaction [the compound results in increased positive regulation of protein localization to lysosome], in Hep G2 Cells (PMID 35595033)
- Chloroquine inhibits the reaction [[the compound results in increased positive regulation of protein localization to lysosome] which affects the localization of FTH1 protein], in Hep G2 Cells (PMID 35595033)
- the compound results in increased positive regulation of reactive oxygen species biosynthetic process, in Hep G2 Cells (PMID 35595033)
- the compound results in increased positive regulation of reactive oxygen species biosynthetic process, in Hepatocytes, Cell Line (PMID 35595033)
- Deferoxamine inhibits the reaction [the compound results in increased positive regulation of reactive oxygen species biosynthetic process], in Hep G2 Cells (PMID 35595033)
- Deferoxamine inhibits the reaction [the compound results in increased positive regulation of reactive oxygen species biosynthetic process], in Hepatocytes, Cell Line (PMID 35595033)
- ferrostatin-1 inhibits the reaction [the compound results in increased positive regulation of reactive oxygen species biosynthetic process], in Hep G2 Cells (PMID 35595033)
- ferrostatin-1 inhibits the reaction [the compound results in increased positive regulation of reactive oxygen species biosynthetic process], in Hepatocytes, Cell Line (PMID 35595033)
- PINK1 protein inhibits the reaction [the compound results in increased positive regulation of reactive oxygen species biosynthetic process], in Hep G2 Cells (PMID 35595033)
- PINK1 protein inhibits the reaction [the compound results in increased positive regulation of reactive oxygen species biosynthetic process], in Liver, Cell Line (PMID 35595033)
- PRKN protein inhibits the reaction [the compound results in increased positive regulation of reactive oxygen species biosynthetic process], in Hep G2 Cells (PMID 35595033)
- PRKN protein inhibits the reaction [the compound results in increased positive regulation of reactive oxygen species biosynthetic process], in Liver, Cell Line (PMID 35595033)
- the compound affects reactive oxygen species metabolic process, in Hep G2 Cells (PMID 35158046)
- the compound affects reactive oxygen species metabolic process, in Liver, Cell Line, Tumor (PMID 35158046)
- [the compound affects reactive oxygen species metabolic process] which results in increased abundance of Reactive Oxygen Species, in Hep G2 Cells (PMID 35158046)
- [the compound affects reactive oxygen species metabolic process] which results in increased abundance of Reactive Oxygen Species, in Liver, Cell Line, Tumor (PMID 35158046)
- Silybin inhibits the reaction [[the compound affects reactive oxygen species metabolic process] which results in increased abundance of Reactive Oxygen Species], in Hep G2 Cells (PMID 35158046)
- Silybin inhibits the reaction [[the compound affects reactive oxygen species metabolic process] which results in increased abundance of Reactive Oxygen Species], in Liver, Cell Line, Tumor (PMID 35158046)
- the compound affects regulation of mitochondrial membrane potential, in Hep G2 Cells (PMID 35158046)
- the compound affects regulation of mitochondrial membrane potential, in Liver, Cell Line, Tumor, Mitochondria (PMID 35158046)
- Silybin inhibits the reaction [the compound affects regulation of mitochondrial membrane potential], in Hep G2 Cells (PMID 35158046)
- Silybin inhibits the reaction [the compound affects regulation of mitochondrial membrane potential], in Liver, Cell Line, Tumor, Mitochondria (PMID 35158046)

Compound: Acetaldehyde (MeSH D000079)
